IMP biosynthesis via salvage pathway in Methanosarcina mazei (strain ATCC BAA-159 / DSM 3647 / Goe1 / Go1 / JCM 11833 / OCM 88) (Methanosarcina frisia)

Class: Purine metabolism

Sub-pathway: IMP from hypoxanthine
Step 1 of 1: Hypoxanthine/guanine phosphoribosyltransferase, gene hpt (MM_1876), UniProt Q8PVT4, EC 2.4.2.8
  IMP + diphosphate = hypoxanthine + 5-phospho-alpha-D-ribose 1-diphosphate [RHEA:17973]
  GMP + diphosphate = guanine + 5-phospho-alpha-D-ribose 1-diphosphate [RHEA:25424]
  Location: Cytoplasm
  Function: Catalyzes a salvage reaction resulting in the formation of IMP that is energically less costly than de novo synthesis.
  Evidence for the pathway: by sequence model
